Regulon: DVU2956 regulon
Species: Desulfovibrio vulgaris Hildenborough
Database: RegPrecise 3
Regulator family: Fis
Regulator locus tag: DVU2956
Regulog: DVU2956 - Desulfovibrionales
Regulator type: Transcription factor
Size: 10 genes in 1 operons
Method: comparative genomics reconstruction; positions are relative to the first gene's start codon

Regulated operons:
- DVU2958-DVU2959-ntrC-DVU2961-DVU2962-DVU2963-DVU2964-DVU2965-DVU2966-DVU2967. Site: GCGGTAATTTTTTGCCGC at -268 (score 5.8). Genes: DVU2958: TSUP family protein; DVU2959: hypothetical membrane protein; ntrC (DVU2960): PAS modulated sigma54 specific transcriptional regulator, Fis family; DVU2961: hypothetical protein; DVU2962: Signal transduction histidine kinase; DVU2963: response regulator receiver protein; DVU2964: hypothetical protein; DVU2965: hypothetical protein; DVU2966: Response regulator containing CheY-like receiver, AAA-type ATPase, and DNA-binding domains; DVU2967: response regulator receiver sensor signal transduction histidine kinase.
